MNXR142631: R group artificial flux

Reaction: 8 (6Z,9Z,12Z)-octadecatrienoyl-CoA (MNXM1104071) [side 1] + 16 FADH2 (MNXM1105762) [side 2] + 8 NADPH (MNXM738702) [side 2] = 16 FAD (MNXM1364149) [side 2] + 9 R group 2 Coenzyme A homo sapiens (MNXM2278) [side 1] + 8 NADP(+) (MNXM5) [side 2]
Not balanced or not checked. Transport between compartments.
Compounds:
- (6Z,9Z,12Z)-octadecatrienoyl-CoA (MNXM1104071; chebi:57363), C39H60N7O17P3S, charge -4, SMILES CCCCC/C=C\C/C=C\C/C=C\CCCCC(=O)SCCNC(=O)CCNC(=O)[C@H](O)C(C)(C)COP(=O)([O-])OP(=O)([O-])OC[C@H]1O[C@@H](N2C=NC3=C2N=CN=C3N)[C@H](O)[C@@H]1OP(=O)([O-])[O-]
- FADH2 (MNXM1105762; chebi:58307), C27H33N9O15P2, charge -2, SMILES CC1=CC2=C(C=C1C)N(C[C@H](O)[C@H](O)[C@H](O)COP(=O)([O-])OP(=O)([O-])OC[C@H]1O[C@@H](N3C=NC4=C3N=CN=C4N)[C@H](O)[C@@H]1O)C1=C(N2)C(=O)NC(=O)N1
- NADPH (MNXM738702; chebi:57783), C21H26N7O17P3, charge -4, SMILES NC(=O)C1=CN([C@@H]2O[C@H](COP(=O)([O-])OP(=O)([O-])OC[C@H]3O[C@@H](N4C=NC5=C4N=CN=C5N)[C@H](OP(=O)([O-])[O-])[C@@H]3O)[C@@H](O)[C@H]2O)C=CC1
- FAD (MNXM1364149; chebi:57692), C27H33N9O15P2, charge 0, SMILES CC1=CC2=C(C=C1C)N(C[C@H](O)[C@H](O)[C@H](O)COP(=O)(O)OP(=O)(O)OC[C@H]1O[C@@H](N3C=NC4=C3N=CN=C4N)[C@H](O)[C@@H]1O)C1=NC(=O)NC(=O)C1=N2
- R group 2 Coenzyme A homo sapiens (MNXM2278; biggM:R2coa_hs), C22H31N7O17P3S*, charge -4, SMILES [*]C(=O)SCCNC(=O)CCNC(=O)[C@H](O)C(C)(C)COP(=O)([O-])OP(=O)([O-])OC[C@H]1O[C@@H](N2C=NC3=C2N=CN=C3N)[C@H](O)[C@@H]1OP(=O)([O-])[O-]
- NADP(+) (MNXM5; chebi:58349), C21H25N7O17P3, charge -3, SMILES NC(=O)C1=CC=C[N+]([C@@H]2O[C@H](COP(=O)([O-])OP(=O)([O-])OC[C@H]3O[C@@H](N4C=NC5=C4N=CN=C5N)[C@H](OP(=O)([O-])[O-])[C@@H]3O)[C@@H](O)[C@H]2O)=C1

The same reaction in each source database:
- BiGG ARTFR203 (R group artificial flux): 2 Flavin adenine dinucleotide oxidized [mitochondrion] + Nicotinamide adenine dinucleotide phosphate [mitochondrion] + 1.125 R group 2 Coenzyme A homo sapiens [cytosol] = 2 Flavin adenine dinucleotide reduced [mitochondrion] + H+ [mitochondrion] + Nicotinamide adenine dinucleotide phosphate - reduced [mitochondrion] + Gamma-linolenoyl-CoA [cytosol]
